Enzyme: PRR5
Organism: Homo sapiens
Modification: phosphorylation
Protein name: Proline-rich protein 5

Substrates and sites (the sources may list a subunit or partner of the modifying enzyme):
1. AKT1: Thr450 [HPRD, PhosphoSite, SIGNOR, phosphoELM; PMID 18566586]; Ser473 [REACH, SIGNOR, Sparser; PMID 15718470, 19844585, 21157483, 21592956, 22272775, 31931659, 33633735]
2. AMOTL2: Ser759 [PhosphoSite, SIGNOR; PMID 25998128]
3. ELP1: Ser1174 [SIGNOR; PMID 29925953]
4. FBXW8: Ser85 [SIGNOR; PMID 23142081]
5. PRKCE: Thr710 [PhosphoSite, SIGNOR; PMID 21806543]
6. RRM1: Ser631 [PhosphoSite, SIGNOR; PMID 34126361]
7. SGK1: Ser422 [REACH, SIGNOR, Sparser; PMID 20832730, 21204013, 18925875]
8. SLC7A11: Ser26 [PhosphoSite, REACH, SIGNOR, Sparser; PMID 33401748, 28648777]
9. YAP1: Ser436 [PhosphoSite, SIGNOR; PMID 34343821]